Reaction: ATP + alpha-D-Glucose 1-phosphate <-> Diphosphate + ADP alpha-D-glucoside (SABIO-RK) (part 1 of 2)

Hordeum vulgare: glucose-1-phosphate adenylyltransferase (EC 2.7.7.27), P55238, P30524, P55238. Source: Insensitivity of barley endosperm ADP-glucose pyrophosphorylase to 3-phosphoglycerate and orthophosphate regulation (PMID 8278493).
  alpha-D-Glucose 1-phosphate + ATP => ADP alpha-D-glucoside + Diphosphate; tissue endosperm; rate law Hill Cooperativity; pH 8, 37 °C; Hill coefficient(ATP) 2.1, concentration(alpha-D-Glucose 1-phosphate) 0.0005 M, S_half(ATP) 0.00031 M, concentration(ATP) 0 to 0.0025 M
  ATP + alpha-D-Glucose 1-phosphate => Diphosphate + ADP alpha-D-glucoside; tissue endosperm; activated by Glycerate 3-phosphate; rate law Michaelis-Menten; pH 8, 37 °C; Km(ATP) 0.00019 M, concentration(Glycerate 3-phosphate) 0.0025 M, concentration(ATP) 0 to 0.0025 M, concentration(alpha-D-Glucose 1-phosphate) 0.0005 M
  ATP + alpha-D-Glucose 1-phosphate => ADP alpha-D-glucoside + Diphosphate; tissue endosperm; activated by Glycerate 3-phosphate; rate law Michaelis-Menten; pH 8, 37 °C; Km(alpha-D-Glucose 1-phosphate) 0.00012 M, concentration(ATP) 0.0025 M, concentration(Glycerate 3-phosphate) 0.0025 M, concentration(alpha-D-Glucose 1-phosphate) 0 to 0.0004 M
  ATP + alpha-D-Glucose 1-phosphate => Diphosphate + ADP alpha-D-glucoside; tissue endosperm; rate law Michaelis-Menten; pH 8, 37 °C; concentration(alpha-D-Glucose 1-phosphate) 0 to 0.0004 M, concentration(ATP) 0.0025 M, Km(alpha-D-Glucose 1-phosphate) 0.00012 M
  ADP alpha-D-glucoside + Diphosphate => ATP + alpha-D-Glucose 1-phosphate; tissue endosperm; rate law Michaelis-Menten; pH 7.4, 25 °C; Km(ADP alpha-D-glucoside) 0.00013 M, concentration(ADP alpha-D-glucoside) 0 to 0.0005 M, concentration(Diphosphate) 0.001 M
  Diphosphate + ADP alpha-D-glucoside => alpha-D-Glucose 1-phosphate + ATP; tissue endosperm; inhibited by Glycerate 3-phosphate; rate law Michaelis-Menten; pH 7.4, 25 °C; concentration(Glycerate 3-phosphate) 0.0025 M, concentration(ADP alpha-D-glucoside) 0 to 0.0005 M, concentration(Diphosphate) 0.001 M, Km(ADP alpha-D-glucoside) 0.00014 M
  ADP alpha-D-glucoside + Diphosphate => ATP + alpha-D-Glucose 1-phosphate; tissue endosperm; rate law Michaelis-Menten; pH 7.4, 25 °C; concentration(Diphosphate) 0 to 0.001 M, concentration(ADP alpha-D-glucoside) 0.0005 M, Km(Diphosphate) 2.7e-05 M
  ADP alpha-D-glucoside + Diphosphate => ATP + alpha-D-Glucose 1-phosphate; tissue endosperm; inhibited by Glycerate 3-phosphate; rate law Michaelis-Menten; pH 7.4, 25 °C; Km(Diphosphate) 2.9e-05 M, concentration(Diphosphate) 0 to 0.001 M, concentration(Glycerate 3-phosphate) 0.0025 M, concentration(ADP alpha-D-glucoside) 0.0005 M
  ATP + alpha-D-Glucose 1-phosphate => ADP alpha-D-glucoside + Diphosphate; tissue endosperm; inhibited by Phosphate; rate law Inhibition; pH 8, 37 °C; concentration(alpha-D-Glucose 1-phosphate) 0.0005 M, concentration(ATP) 0 to 0.0025 M, concentration(Phosphate) 0 to 0.006 M, Ki(Phosphate) 0.0021 M
  Diphosphate + ADP alpha-D-glucoside => ATP + alpha-D-Glucose 1-phosphate; tissue endosperm; inhibited by Phosphate; rate law Inhibition; pH 7.4, 25 °C; concentration(Diphosphate) 0.001 M, Ki(Phosphate) 0.0023 M, concentration(Phosphate) 0 to 0.024 M, concentration(ADP alpha-D-glucoside) 0.00035 M
  ATP + alpha-D-Glucose 1-phosphate => ADP alpha-D-glucoside + Diphosphate; tissue endosperm; inhibited by Phosphate; rate law Inhibition; pH 8, 37 °C; concentration(Phosphate) 0.006 M, Hill coefficient(ATP) 1.9, concentration(alpha-D-Glucose 1-phosphate) 0.0005 M, concentration(ATP) 0.00015 to 0.0025 M
Hordeum vulgare: glucose-1-phosphate adenylyltransferase (EC 2.7.7.27), P55238, P55239. Source: Is leaf ADP-glucose pyrophosphorylase an allosteric enzyme? (PMID 10606772).
  ATP + alpha-D-Glucose 1-phosphate => ADP alpha-D-glucoside + Diphosphate; tissue leaf; activated by Glycerate 3-phosphate
  alpha-D-Glucose 1-phosphate + ATP => Diphosphate + ADP alpha-D-glucoside; tissue leaf; activated by Glycerate 3-phosphate; rate law Michaelis-Menten; pH 8, 21 °C; concentration(unknown compound) 0.012 mg/ml, concentration(alpha-D-Glucose 1-phosphate) 5e-05 to 0.0005 M, concentration(ATP) 0.002 M, concentration(Glycerate 3-phosphate) 0.0025 M, Km(alpha-D-Glucose 1-phosphate) 0.00011 M
  alpha-D-Glucose 1-phosphate + ATP => Diphosphate + ADP alpha-D-glucoside; tissue leaf; rate law Michaelis-Menten; pH 8, 21 °C; concentration(ATP) 0.002 M, Km(alpha-D-Glucose 1-phosphate) 0.00033 M, concentration(alpha-D-Glucose 1-phosphate) 5e-05 to 0.0005 M, concentration(unknown compound) 0.012 mg/ml
  ATP + alpha-D-Glucose 1-phosphate => ADP alpha-D-glucoside + Diphosphate; tissue leaf; rate law Michaelis-Menten; pH 8, 21 °C; Km(ATP) 0.0009 M, concentration(unknown compound) 0.012 mg/ml, concentration(ATP) 0.00025 to 0.001 M, concentration(alpha-D-Glucose 1-phosphate) 0.0005 M
  ATP + alpha-D-Glucose 1-phosphate => ADP alpha-D-glucoside + Diphosphate; tissue leaf; activated by Glycerate 3-phosphate; rate law Michaelis-Menten; pH 8, 21 °C; concentration(ATP) 4e-05 to 0.001 M, concentration(Glycerate 3-phosphate) 0.0025 M, concentration(unknown compound) 0.012 mg/ml, Km(ATP) 8e-05 M, concentration(alpha-D-Glucose 1-phosphate) 0.0005 M
  ADP alpha-D-glucoside + Diphosphate => ATP + alpha-D-Glucose 1-phosphate; tissue leaf; rate law Michaelis-Menten; pH 7.4, 21 °C; concentration(ADP alpha-D-glucoside) 0.001 M, Km(Diphosphate) 6e-05 M, concentration(Diphosphate) 1.4e-05 to 0.0008 M, concentration(unknown compound) 0.012 mg/ml
  Diphosphate + ADP alpha-D-glucoside => ATP + alpha-D-Glucose 1-phosphate; tissue leaf; activated by Glycerate 3-phosphate; rate law Michaelis-Menten; pH 7.4, 21 °C; concentration(ADP alpha-D-glucoside) 0.001 M, concentration(Diphosphate) 1.4e-05 to 0.0008 M, concentration(unknown compound) 0.012 mg/ml, concentration(Glycerate 3-phosphate) 0.002 M, Km(Diphosphate) 3e-05 M
  ADP alpha-D-glucoside + Diphosphate => alpha-D-Glucose 1-phosphate + ATP; tissue leaf; rate law Michaelis-Menten; pH 7.4, 21 °C; concentration(unknown compound) 0.012 mg/ml, Km(ADP alpha-D-glucoside) 0.00076 M, concentration(Diphosphate) 0.0008 M, concentration(ADP alpha-D-glucoside) 3.6e-05 to 0.001 M
  Diphosphate + ADP alpha-D-glucoside => alpha-D-Glucose 1-phosphate + ATP; tissue leaf; activated by Glycerate 3-phosphate; rate law Michaelis-Menten; pH 7.4, 21 °C; concentration(unknown compound) 0.012 mg/ml, concentration(ADP alpha-D-glucoside) 3.6e-05 to 0.001 M, concentration(Diphosphate) 0.0008 M, concentration(Glycerate 3-phosphate) 0.002 M, Km(ADP alpha-D-glucoside) 7e-05 M
  alpha-D-Glucose 1-phosphate + ATP => Diphosphate + ADP alpha-D-glucoside; tissue leaf; activated by Glycerate 3-phosphate; rate law Activation; pH 8, 21 °C; concentration(unknown compound) 0.012 mg/ml, concentration(Glycerate 3-phosphate) 0 to 0.002 M, concentration(alpha-D-Glucose 1-phosphate) 0.0005 M, concentration(ATP) 0.001 M, Activation constant(Glycerate 3-phosphate) 7e-06 M
  alpha-D-Glucose 1-phosphate + ATP => Diphosphate + ADP alpha-D-glucoside; tissue leaf; inhibited by Phosphate; rate law Inhibition; pH 8, 21 °C; concentration(alpha-D-Glucose 1-phosphate) 0.0005 M, concentration(Phosphate) 0 to 0.00016 M, Ki(Phosphate) 2.5e-05 M, concentration(unknown compound) 0.012 mg/ml, concentration(ATP) 0.001 M
  ADP alpha-D-glucoside + Diphosphate => ATP + alpha-D-Glucose 1-phosphate; tissue leaf; activated by Glycerate 3-phosphate; rate law Activation; pH 7.4, 21 °C; Activation constant(Glycerate 3-phosphate) 9e-05 M, concentration(Glycerate 3-phosphate) 0 to 0.003 M, concentration(ADP alpha-D-glucoside) 0.001 M, concentration(unknown compound) 0.012 mg/ml, concentration(Diphosphate) 0.001 M
  Diphosphate + ADP alpha-D-glucoside => ATP + alpha-D-Glucose 1-phosphate; tissue leaf; inhibited by Phosphate; rate law Inhibition; pH 7.4, 21 °C; concentration(ADP alpha-D-glucoside) 0.001 M, concentration(Diphosphate) 0.001 M, concentration(unknown compound) 0.012 mg/ml, concentration(Phosphate) 0 to 0.0007 M, Ki(Phosphate) 8e-05 M
Hordeum vulgare: glucose-1-phosphate adenylyltransferase (EC 2.7.7.27), P55238, P55239, P55238. Source: Kinetic mechanism and regulation of ADP-glucose pyrophosphorylase from barley (Hordeum vulgare) leaves (PMID 8384204).
  ATP + alpha-D-Glucose 1-phosphate => Diphosphate + ADP alpha-D-glucoside; tissue leaf; activated by Glycerate 3-phosphate; rate law Noncompetitive product inhibition; pH 8, 37 °C; concentration(ATP) 4e-05 to 0.0005 M, concentration(alpha-D-Glucose 1-phosphate) 0.0002 M, Ki(ADP alpha-D-glucoside) 0.008 M, concentration(Glycerate 3-phosphate) 0.001 M, Ki(ADP alpha-D-glucoside) 0.001 M
  ATP + alpha-D-Glucose 1-phosphate => Diphosphate + ADP alpha-D-glucoside; tissue leaf; activated by Glycerate 3-phosphate; rate law Noncompetitive product inhibition; pH 8, 37 °C; concentration(ATP) 4e-05 to 0.0005 M, concentration(alpha-D-Glucose 1-phosphate) 0.001 M, concentration(Glycerate 3-phosphate) 0.001 M, Ki(ADP alpha-D-glucoside) 0.001 M, Ki(ADP alpha-D-glucoside) 0.0079 M
  ATP + alpha-D-Glucose 1-phosphate => Diphosphate + ADP alpha-D-glucoside; tissue leaf; activated by Glycerate 3-phosphate; rate law Noncompetitive product inhibition; pH 8, 37 °C; Ki(Diphosphate) 0.00012 M, Ki(Diphosphate) 0.00027 M, concentration(Glycerate 3-phosphate) 0.001 M, concentration(ATP) 4e-05 to 0.0005 M, concentration(alpha-D-Glucose 1-phosphate) 0.0002 M
  alpha-D-Glucose 1-phosphate + ATP => Diphosphate + ADP alpha-D-glucoside; tissue leaf; activated by Glycerate 3-phosphate; rate law Noncompetitive product inhibition; pH 8, 37 °C; concentration(Glycerate 3-phosphate) 0.001 M, concentration(alpha-D-Glucose 1-phosphate) 0.001 M, concentration(ATP) 4e-05 to 0.0005 M, Ki(Diphosphate) 0.00042 M, Ki(Diphosphate) 0.0004 M
  alpha-D-Glucose 1-phosphate + ATP => Diphosphate + ADP alpha-D-glucoside; tissue leaf; activated by Glycerate 3-phosphate; rate law Noncompetitive product inhibition; pH 8, 37 °C; Ki(ADP alpha-D-glucoside) 0.0032 M, concentration(Glycerate 3-phosphate) 0.001 M, Ki(ADP alpha-D-glucoside) 0.0009 M, concentration(ATP) 0.0002 M, concentration(alpha-D-Glucose 1-phosphate) 3e-05 to 0.0005 M
  ATP + alpha-D-Glucose 1-phosphate => Diphosphate + ADP alpha-D-glucoside; tissue leaf; activated by Glycerate 3-phosphate; rate law Noncompetitive product inhibition; pH 8, 37 °C; concentration(Glycerate 3-phosphate) 0.001 M, Ki(ADP alpha-D-glucoside) 0.0037 M, concentration(ATP) 0.002 M, concentration(alpha-D-Glucose 1-phosphate) 3e-05 to 0.0005 M, Ki(ADP alpha-D-glucoside) 0.0085 M
  alpha-D-Glucose 1-phosphate + ATP => Diphosphate + ADP alpha-D-glucoside; tissue leaf; activated by Glycerate 3-phosphate; rate law Noncompetitive product inhibition; pH 8, 37 °C; Ki(Diphosphate) 0.0015 M, Ki(Diphosphate) 5e-05 M, concentration(alpha-D-Glucose 1-phosphate) 3e-05 to 0.0005 M, concentration(ATP) 0.0002 M, concentration(Glycerate 3-phosphate) 0.001 M
  ATP + alpha-D-Glucose 1-phosphate => Diphosphate + ADP alpha-D-glucoside; tissue leaf; activated by Glycerate 3-phosphate; rate law Noncompetitive product inhibition; pH 8, 37 °C; Ki(Diphosphate) 6e-05 M, concentration(alpha-D-Glucose 1-phosphate) 3e-05 to 0.0005 M, concentration(ATP) 0.002 M, concentration(Glycerate 3-phosphate) 0.001 M, Ki(Diphosphate) 0.0014 M
  alpha-D-Glucose 1-phosphate + ATP => ADP alpha-D-glucoside + Diphosphate; tissue leaf; activated by Glycerate 3-phosphate; rate law Michaelis-Menten; pH 8, 37 °C; concentration(alpha-D-Glucose 1-phosphate) 3e-05 to 0.0005 M, concentration(Glycerate 3-phosphate) 0.001 M, Km(ATP) 8e-05 M, concentration(ATP) 4e-05 to 0.0005 M
  alpha-D-Glucose 1-phosphate + ATP => Diphosphate + ADP alpha-D-glucoside; tissue leaf; rate law Michaelis-Menten; pH 8, 37 °C; Km(ATP) 0.001 M, concentration(alpha-D-Glucose 1-phosphate) 0.0005 M, concentration(ATP) 4e-05 to 0.0005 M
  ATP + alpha-D-Glucose 1-phosphate => Diphosphate + ADP alpha-D-glucoside; tissue leaf; activated by Glycerate 3-phosphate; rate law Michaelis-Menten; pH 8, 37 °C; concentration(alpha-D-Glucose 1-phosphate) 3e-05 to 0.0005 M, Km(alpha-D-Glucose 1-phosphate) 0.00011 M, concentration(Glycerate 3-phosphate) 0.001 M, concentration(ATP) 4e-05 to 0.0005 M
  ATP + alpha-D-Glucose 1-phosphate => ADP alpha-D-glucoside + Diphosphate; tissue leaf; rate law Michaelis-Menten; pH 8, 37 °C; concentration(alpha-D-Glucose 1-phosphate) 3e-05 to 0.0005 M, Km(alpha-D-Glucose 1-phosphate) 0.00033 M, concentration(ATP) 0.0025 M
  ADP alpha-D-glucoside + Diphosphate => alpha-D-Glucose 1-phosphate + ATP; tissue leaf; activated by Glycerate 3-phosphate; rate law Michaelis-Menten; pH 7.4, 25 °C; concentration(ADP alpha-D-glucoside) 0 to 0.001 M, Km(ADP alpha-D-glucoside) 7e-05 M, concentration(Glycerate 3-phosphate) 0.001 M, concentration(Diphosphate) 0.001 M
  Diphosphate + ADP alpha-D-glucoside => alpha-D-Glucose 1-phosphate + ATP; tissue leaf; rate law Michaelis-Menten; pH 7.4, 25 °C; concentration(ADP alpha-D-glucoside) 0 to 0.001 M, Km(ADP alpha-D-glucoside) 0.00071 M, concentration(Diphosphate) 0.001 M
  ADP alpha-D-glucoside + Diphosphate => alpha-D-Glucose 1-phosphate + ATP; tissue leaf; activated by Glycerate 3-phosphate; rate law Michaelis-Menten; pH 7.4, 25 °C; concentration(Diphosphate) 0 to 0.001 M, Km(Diphosphate) 2.5e-05 M, concentration(ADP alpha-D-glucoside) 0.001 M, concentration(Glycerate 3-phosphate) 0.001 M
  ADP alpha-D-glucoside + Diphosphate => alpha-D-Glucose 1-phosphate + ATP; tissue leaf; rate law Michaelis-Menten; pH 7.4, 25 °C; concentration(ADP alpha-D-glucoside) 0.001 M, concentration(Diphosphate) 0 to 0.001 M, Km(Diphosphate) 5.9e-05 M
  ATP + alpha-D-Glucose 1-phosphate => ADP alpha-D-glucoside + Diphosphate; tissue leaf; activated by Glycerate 3-phosphate; inhibited by Phosphate; rate law Inhibition; pH 8, 37 °C; concentration(ATP) 0.001 M, Ki(Phosphate) 0.0013 M, Ki(Phosphate) 0.0042 M, Ki(Phosphate) 0.0004 M, concentration(alpha-D-Glucose 1-phosphate) 0.0005 M, Ki(Phosphate) 2.5e-05 M
  Diphosphate + ADP alpha-D-glucoside => ATP + alpha-D-Glucose 1-phosphate; tissue leaf; inhibited by Phosphate; rate law Inhibition; pH 7.4, 25 °C; concentration(Diphosphate) 0.001 M, concentration(ADP alpha-D-glucoside) 0.001 M, Ki(Phosphate) 9e-05 M
  ATP + alpha-D-Glucose 1-phosphate => ADP alpha-D-glucoside + Diphosphate; tissue leaf; activated by Glycerate 3-phosphate; rate law Activation; pH 8, 37 °C; concentration(Glycerate 3-phosphate) 0 to 0.003 M, concentration(alpha-D-Glucose 1-phosphate) 0.0005 M, concentration(ATP) 0.001 M, Activation constant(Glycerate 3-phosphate) 5e-06 M
  Diphosphate + ADP alpha-D-glucoside => alpha-D-Glucose 1-phosphate + ATP; tissue leaf; activated by Glycerate 3-phosphate; rate law Activation; pH 7.4, 25 °C; concentration(ADP alpha-D-glucoside) 0.001 M, Activation constant(Glycerate 3-phosphate) 8e-05 M, concentration(Diphosphate) 0.001 M
  ATP + alpha-D-Glucose 1-phosphate => ADP alpha-D-glucoside + Diphosphate; tissue leaf; activated by Glycerate 3-phosphate; inhibited by CrATP; rate law Competitive inhibition; pH 6.5, 37 °C; concentration(CrATP) 0 to 0.00015 M, concentration(alpha-D-Glucose 1-phosphate) 0.0002 M, Ki(CrATP) 2e-05 M, concentration(ATP) 0.0001 to 0.002 M, concentration(Glycerate 3-phosphate) 0.001 M
  alpha-D-Glucose 1-phosphate + ATP => Diphosphate + ADP alpha-D-glucoside; tissue leaf; activated by Glycerate 3-phosphate; inhibited by Phosphate; rate law Activation; pH 8, 37 °C; Activation constant(Glycerate 3-phosphate) 0.0014 M, concentration(ATP) 0.001 M, concentration(Glycerate 3-phosphate) 0 to 0.003 M, concentration(alpha-D-Glucose 1-phosphate) 0.0005 M, concentration(Phosphate) 0.0015 M
Solanum lycopersicum: glucose-1-phosphate adenylyltransferase (EC 2.7.7.27), agpL3 (P93230). Source: Characterization of the AGPase large subunit isoforms from tomato indicates that the recombinant L3 subunit is active as a monomer (PMID 20236089).
  ADP alpha-D-glucoside + Diphosphate => ATP + alpha-D-Glucose 1-phosphate; activated by Glycerate 3-phosphate
  alpha-D-Glucose 1-phosphate + ATP => Diphosphate + ADP alpha-D-glucoside; activated by Glycerate 3-phosphate; recombinant; pH 7.8, 37 °C; S_half(alpha-D-Glucose 1-phosphate) 0.0021 M, Vmax 1e-07 mol s^-1 g^-1, S_half(ATP) 0.0036 M, concentration(Glycerate 3-phosphate) 0.001 M, concentration(alpha-D-Glucose 1-phosphate) 0 to 0.005 M, Hill coefficient(ATP) 1.8, concentration(ATP) 0 to 0.005 M, S_half(Glycerate 3-phosphate) 0.0018 M
Solanum lycopersicum: glucose-1-phosphate adenylyltransferase (EC 2.7.7.27), agpL3 (P93230), Q42882. Source: Characterization of the AGPase large subunit isoforms from tomato indicates that the recombinant L3 subunit is active as a monomer (PMID 20236089).
  ADP alpha-D-glucoside + Diphosphate => alpha-D-Glucose 1-phosphate + ATP; activated by Glycerate 3-phosphate
  ATP + alpha-D-Glucose 1-phosphate => ADP alpha-D-glucoside + Diphosphate; activated by Glycerate 3-phosphate
Solanum lycopersicum: glucose-1-phosphate adenylyltransferase (EC 2.7.7.27), AgpL1 (Q15I65), Q42882. Source: Characterization of the AGPase large subunit isoforms from tomato indicates that the recombinant L3 subunit is active as a monomer (PMID 20236089).
  Diphosphate + ADP alpha-D-glucoside => alpha-D-Glucose 1-phosphate + ATP; activated by Glycerate 3-phosphate
Solanum tuberosum: glucose-1-phosphate adenylyltransferase (EC 2.7.7.27), P23509, SH2 (P55241), SH2 (P55241). Source: Purification and characterization of adenosine diphosphate glucose pyrophosphorylase from maize/potato mosaics (PMID 15951484).
  alpha-D-Glucose 1-phosphate + ATP => ADP alpha-D-glucoside + Diphosphate; tissue tuber; activated by Glycerate 3-phosphate; rate law Michaelis-Menten; recombinant; pH 7.4, 37 °C; Vmax 0.0009267 mol s^-1 g^-1, concentration(unknown compound) 0.0002 mg/ml, Km(alpha-D-Glucose 1-phosphate) 7e-05 ± 2e-06 M, kcat 169 ± 2 s^-1, concentration(Glycerate 3-phosphate) 0.01 M, concentration(alpha-D-Glucose 1-phosphate) 2.5e-05 to 0.003 M, concentration(ATP) 0.004 M
  ATP + alpha-D-Glucose 1-phosphate => Diphosphate + ADP alpha-D-glucoside; tissue tuber; activated by Glycerate 3-phosphate; rate law Michaelis-Menten; recombinant; pH 7.4, 37 °C; Vmax 0.0009267 mol s^-1 g^-1, concentration(Glycerate 3-phosphate) 0.01 M, concentration(unknown compound) 0.0002 mg/ml, kcat 205 ± 7 s^-1, Km(ATP) 0.00026 ± 2.6e-05 M, concentration(ATP) 2.5e-05 to 0.003 M, concentration(alpha-D-Glucose 1-phosphate) 0.004 M
  ATP + alpha-D-Glucose 1-phosphate => Diphosphate + ADP alpha-D-glucoside; tissue tuber; recombinant; pH 7.4, 37 °C; kcat 5.1 s^-1, concentration(alpha-D-Glucose 1-phosphate) 2.5e-05 to 0.003 M, Vmax 2.333e-05 mol s^-1 g^-1, concentration(unknown compound) 0.002 mg/ml, concentration(ATP) 0.004 M, EC50(alpha-D-Glucose 1-phosphate) 0.0009 M
  ATP + alpha-D-Glucose 1-phosphate => Diphosphate + ADP alpha-D-glucoside; tissue tuber; recombinant; pH 7.4, 37 °C; Vmax 2.167e-05 mol s^-1 g^-1, kcat 4.8 s^-1, concentration(unknown compound) 0.002 mg/ml, EC50(ATP) 0.00082 M, concentration(alpha-D-Glucose 1-phosphate) 0.004 M, concentration(ATP) 2.5e-05 to 0.003 M
  alpha-D-Glucose 1-phosphate + ATP => ADP alpha-D-glucoside + Diphosphate; tissue tuber; activated by Glycerate 3-phosphate; recombinant; pH 7.4, 37 °C; Activation constant(Glycerate 3-phosphate) 0.00025 ± 3.2e-05 M, concentration(Glycerate 3-phosphate) 0 to 0.005 M, concentration(ATP) 0.004 M, concentration(alpha-D-Glucose 1-phosphate) 0.004 M
  ATP + alpha-D-Glucose 1-phosphate => ADP alpha-D-glucoside + Diphosphate; tissue tuber; activated by Glycerate 3-phosphate; inhibited by Phosphate; recombinant; pH 7.4, 37 °C; concentration(alpha-D-Glucose 1-phosphate) 0.004 M, concentration(ATP) 0.004 M, Ki(Phosphate) 0.00068 ± 0.00012 M, concentration(Glycerate 3-phosphate) 0.0025 M
Triticum aestivum: glucose-1-phosphate adenylyltransferase (EC 2.7.7.27).
  ADP alpha-D-glucoside + Diphosphate => alpha-D-Glucose 1-phosphate + ATP; pH 7.5, 25 °C; Km(Diphosphate) 4.3e-05 ± 3e-06 M, Km(ADP alpha-D-glucoside) 0.000137 ± 2.4e-05 M, specific enz. activity 1.3e-06 ± 8.333e-08 mol s^-1 g^-1, concentration(Diphosphate) 0.001 M, concentration(ADP alpha-D-glucoside) 0.001 M
  Diphosphate + ADP alpha-D-glucoside => ATP + alpha-D-Glucose 1-phosphate; pH 7.5, 25 °C; concentration(ADP alpha-D-glucoside) 0 to 0.001 M, concentration(Diphosphate) 0.001 M, Km(ADP alpha-D-glucoside) 0.000143 M, concentration(Glycerate 3-phosphate) 0.015 M
  Diphosphate + ADP alpha-D-glucoside => alpha-D-Glucose 1-phosphate + ATP; rate law Inhibition; pH 7.8, 37 °C; concentration(ADP alpha-D-glucoside) 0 to 0.001 M, concentration(Diphosphate) 0.001 M, Ki(Phosphate) 0.00167 ± 0.0002 M
Triticum aestivum: glucose-1-phosphate adenylyltransferase (EC 2.7.7.27), AGP-L (P12299), AGP-S (P30523). Source: Subcellular localization of ADPglucose pyrophosphorylase in developing wheat endosperm and analysis of the properties of a plastidial isoform (PMID 12554715).
  Diphosphate + ADP alpha-D-glucoside => ATP + alpha-D-Glucose 1-phosphate; tissue endosperm; activated by Glycerate 3-phosphate; pH 7.5, 25 °C; Km(ADP alpha-D-glucoside) 0.000167 M, specific enz. activity 1.333e-06 ± 1.167e-07 mol s^-1 g^-1, Km(Diphosphate) 4e-05 M, concentration(Diphosphate) 0.001 M, concentration(Glycerate 3-phosphate) 0.015 M, concentration(ADP alpha-D-glucoside) 0.001 M
  alpha-D-Glucose 1-phosphate + ATP => Diphosphate + ADP alpha-D-glucoside; tissue endosperm; activated by Glycerate 3-phosphate; pH 7.8, 37 °C; concentration(alpha-D-Glucose 1-phosphate) 0.0005 M, concentration(Glycerate 3-phosphate) 0.015 M, specific enz. activity 5.417e-06 ± 3.667e-07 mol s^-1 g^-1, Km(alpha-D-Glucose 1-phosphate) 0.000128 ± 8e-06 M, Km(ATP) 0.00022 ± 5.4e-05 M, concentration(ATP) 0.001 M
  ATP + alpha-D-Glucose 1-phosphate => Diphosphate + ADP alpha-D-glucoside; tissue endosperm; activated by Glycerate 3-phosphate
  ATP + alpha-D-Glucose 1-phosphate => Diphosphate + ADP alpha-D-glucoside; tissue endosperm; pH 7.8, 37 °C; concentration(alpha-D-Glucose 1-phosphate) 0.0005 M, Km(ATP) 0.00036 ± 7.1e-05 M, concentration(ATP) 0.001 M, specific enz. activity 2.983e-06 ± 2.5e-07 mol s^-1 g^-1, Km(alpha-D-Glucose 1-phosphate) 0.000124 ± 1.3e-05 M
Zea mays: glucose-1-phosphate adenylyltransferase (EC 2.7.7.27).
  ATP + alpha-D-Glucose 1-phosphate => ADP alpha-D-glucoside + Diphosphate; rate law Michaelis-Menten; recombinant; pH 7.4, 37 °C; kcat 169 ± 2 s^-1, concentration(unknown compound) 0.0002 mg/ml, concentration(alpha-D-Glucose 1-phosphate) 2.5e-05 to 0.003 M, concentration(ATP) 0.004 M, Km(alpha-D-Glucose 1-phosphate) 7e-05 ± 2e-06 M, Vmax 0.0009267 mol s^-1 g^-1, concentration(Glycerate 3-phosphate) 0.01 M
  ATP + alpha-D-Glucose 1-phosphate => ADP alpha-D-glucoside + Diphosphate; rate law Competitive inhibition; recombinant; pH 7.4, 37 °C; concentration(alpha-D-Glucose 1-phosphate) 0.002 M, concentration(ATP) 0.001 M, Ki(Phosphate) 0.0018 ± 0.0003 M, concentration(Glycerate 3-phosphate) 0.0025 M
  ATP + alpha-D-Glucose 1-phosphate => Diphosphate + ADP alpha-D-glucoside; rate law Hill Cooperativity; pH 7.7, 37 °C; concentration(Glycerate 3-phosphate) 0.01 M, Hill coefficient(ATP) 1.2, concentration(alpha-D-Glucose 1-phosphate) 0.0005 M, S_half(ATP) 0.0002 M, concentration(Phosphate) 0.006 M, concentration(Mg2+) 0.01 M, concentration(ATP) 0 to 0.003 M
  ATP + alpha-D-Glucose 1-phosphate => ADP alpha-D-glucoside + Diphosphate; rate law Michaelis-Menten; pH 7.7, 37 °C; Km(alpha-D-Glucose 1-phosphate) 0.0001 M, concentration(ATP) 0.001 M, concentration(Mg2+) 0.01 M
Zea mays: glucose-1-phosphate adenylyltransferase (EC 2.7.7.27). Source: ADP glucose pyrophosphorylase from maize endosperm (PMID 5778634).
  ADP alpha-D-glucoside + Diphosphate => ATP + alpha-D-Glucose 1-phosphate; tissue endosperm; cofactor Mg2+; rate law Hill Cooperativity; pH 7.9, 37 °C; Hill coefficient(Mg2+) 2.8, concentration(Mg2+) 0 to 0.012 M, concentration(ADP alpha-D-glucoside) 0.0008 M, S_half(Mg2+) 0.0045 M, concentration(Diphosphate) 0.002 M
  Diphosphate + ADP alpha-D-glucoside => ATP + alpha-D-Glucose 1-phosphate; tissue endosperm; activated by Glycerate 3-phosphate; cofactor Mg2+; rate law Hill Cooperativity; pH 7.9, 37 °C; concentration(Glycerate 3-phosphate) 0.001 M, Hill coefficient(Mg2+) 2.5, concentration(Diphosphate) 0.002 M, concentration(Mg2+) 0 to 0.012 M, concentration(ADP alpha-D-glucoside) 0.0008 M, S_half(Mg2+) 0.003 M
  ADP alpha-D-glucoside + Diphosphate => ATP + alpha-D-Glucose 1-phosphate; tissue endosperm; cofactor Mg2+; rate law Hill Cooperativity; pH 7.9, 37 °C; S_half(ADP alpha-D-glucoside) 0.00081 M, Hill coefficient(ADP alpha-D-glucoside) 1.4, concentration(ADP alpha-D-glucoside) 0 to 0.00325 M, concentration(Diphosphate) 0.02 M, concentration(Mg2+) 0.008 M
  ADP alpha-D-glucoside + Diphosphate => ATP + alpha-D-Glucose 1-phosphate; tissue endosperm; activated by Glycerate 3-phosphate; cofactor Mg2+; rate law Hill Cooperativity; pH 7.9, 37 °C; concentration(Diphosphate) 0.02 M, Hill coefficient(ADP alpha-D-glucoside) 1, concentration(Mg2+) 0.008 M, concentration(Glycerate 3-phosphate) 0.01 M, S_half(ADP alpha-D-glucoside) 0.00026 M, concentration(ADP alpha-D-glucoside) 0 to 0.00325 M
  ATP + alpha-D-Glucose 1-phosphate => Diphosphate + ADP alpha-D-glucoside; tissue endosperm; cofactor Mg2+; rate law Hill Cooperativity; pH 7.7, 37 °C; concentration(ATP) 0.0002 M, concentration(alpha-D-Glucose 1-phosphate) 0.0005 M, Hill coefficient(Mg2+) 1.4, concentration(unknown compound) 0.045 mg/ml, concentration(Mg2+) 0 to 0.02 M, S_half(Mg2+) 0.0016 M
  ATP + alpha-D-Glucose 1-phosphate => ADP alpha-D-glucoside + Diphosphate; tissue endosperm; cofactor Mg2+; rate law Hill Cooperativity; pH 7.7, 37 °C; Hill coefficient(Mg2+) 2.2, S_half(Mg2+) 0.0031 M, concentration(ATP) 0.001 M, concentration(Mg2+) 0 to 0.02 M, concentration(alpha-D-Glucose 1-phosphate) 0.0005 M, concentration(unknown compound) 0.045 mg/ml
  ATP + alpha-D-Glucose 1-phosphate => Diphosphate + ADP alpha-D-glucoside; tissue endosperm; cofactor Mg2+; rate law Hill Cooperativity; pH 7.7, 37 °C; S_half(Mg2+) 0.0052 M, concentration(unknown compound) 0.045 mg/ml, concentration(ATP) 0.003 M, concentration(Mg2+) 0 to 0.02 M, Hill coefficient(Mg2+) 3, concentration(alpha-D-Glucose 1-phosphate) 0.0005 M
  alpha-D-Glucose 1-phosphate + ATP => ADP alpha-D-glucoside + Diphosphate; tissue endosperm; activated by Glycerate 3-phosphate; cofactor Mg2+; rate law Hill Cooperativity; pH 7.7, 37 °C; Hill coefficient(Mg2+) 1.7, concentration(alpha-D-Glucose 1-phosphate) 0.0005 M, concentration(Glycerate 3-phosphate) 0.01 M, concentration(ATP) 0.0002 M, concentration(Mg2+) 0 to 0.02 M, S_half(Mg2+) 0.002 M, concentration(unknown compound) 19 mg/ml
  ATP + alpha-D-Glucose 1-phosphate => ADP alpha-D-glucoside + Diphosphate; tissue endosperm; activated by Glycerate 3-phosphate; cofactor Mg2+; rate law Hill Cooperativity; pH 7.7, 37 °C; concentration(Mg2+) 0 to 0.02 M, concentration(unknown compound) 0.019 mg/ml, concentration(Glycerate 3-phosphate) 0.01 M, concentration(ATP) 0.001 M, Hill coefficient(Mg2+) 2.7, concentration(alpha-D-Glucose 1-phosphate) 0.0005 M, S_half(Mg2+) 0.0018 M
  ATP + alpha-D-Glucose 1-phosphate => ADP alpha-D-glucoside + Diphosphate; tissue endosperm; activated by Glycerate 3-phosphate; cofactor Mg2+; rate law Hill Cooperativity; pH 7.7, 37 °C; Hill coefficient(Mg2+) 4.1, concentration(Glycerate 3-phosphate) 0.01 M, concentration(Mg2+) 0 to 0.02 M, concentration(ATP) 0.003 M, concentration(unknown compound) 0.019 mg/ml, S_half(Mg2+) 0.0032 M, concentration(alpha-D-Glucose 1-phosphate) 0.0005 M
  ATP + alpha-D-Glucose 1-phosphate => ADP alpha-D-glucoside + Diphosphate; tissue endosperm; cofactor Mg2+; rate law Hill Cooperativity; pH 7.7, 37 °C; S_half(ATP) 0.00017 M, concentration(Mg2+) 0.01 M, concentration(ATP) 0 to 0.003 M, Hill coefficient(ATP) 1.5, concentration(alpha-D-Glucose 1-phosphate) 0.0005 M
  alpha-D-Glucose 1-phosphate + ATP => Diphosphate + ADP alpha-D-glucoside; tissue endosperm; inhibited by Phosphate; cofactor Mg2+; rate law Hill Cooperativity; pH 7.7, 37 °C; concentration(Mg2+) 0.01 M, concentration(ATP) 0 to 0.003 M, Hill coefficient(ATP) 1.2, S_half(ATP) 0.00032 M, concentration(alpha-D-Glucose 1-phosphate) 0.0005 M, concentration(Phosphate) 0.006 M
  ATP + alpha-D-Glucose 1-phosphate => Diphosphate + ADP alpha-D-glucoside; tissue endosperm; activated by Glycerate 3-phosphate; cofactor Mg2+; rate law Hill Cooperativity; pH 7.7, 37 °C; concentration(Glycerate 3-phosphate) 0.01 M, concentration(alpha-D-Glucose 1-phosphate) 0.0005 M, concentration(ATP) 0 to 0.003 M, concentration(Mg2+) 0.01 M, Hill coefficient(ATP) 1, S_half(ATP) 0.0001 M
  alpha-D-Glucose 1-phosphate + ATP => Diphosphate + ADP alpha-D-glucoside; tissue endosperm; activated by Glycerate 3-phosphate; cofactor Mg2+; rate law Michaelis-Menten; pH 7.7, 37 °C; concentration(ATP) 0.001 M, concentration(Glycerate 3-phosphate) 0 to 0.04 M, concentration(Mg2+) 0.01 M, concentration(alpha-D-Glucose 1-phosphate) 0.0005 M, Km(Glycerate 3-phosphate) 0.0022 M
  alpha-D-Glucose 1-phosphate + ATP => ADP alpha-D-glucoside + Diphosphate; tissue endosperm; activated by Glycerate 3-phosphate; inhibited by Phosphate; cofactor Mg2+; rate law Hill Cooperativity; pH 7.7, 37 °C; Hill coefficient(Glycerate 3-phosphate) 1.2, concentration(Glycerate 3-phosphate) 0 to 0.04 M, concentration(Mg2+) 0.01 M, concentration(Phosphate) 0.002 M, concentration(ATP) 0.001 M, concentration(alpha-D-Glucose 1-phosphate) 0.0005 M, S_half(Glycerate 3-phosphate) 0.0047 M
  alpha-D-Glucose 1-phosphate + ATP => Diphosphate + ADP alpha-D-glucoside; tissue endosperm; activated by Glycerate 3-phosphate; inhibited by Phosphate; cofactor Mg2+; rate law Hill Cooperativity; pH 7.7, 37 °C; Hill coefficient(Glycerate 3-phosphate) 1.3, concentration(alpha-D-Glucose 1-phosphate) 0.0005 M, concentration(Glycerate 3-phosphate) 0 to 0.04 M, concentration(ATP) 0.001 M, concentration(Mg2+) 0.01 M, S_half(Glycerate 3-phosphate) 0.0128 M, concentration(Phosphate) 0.006 M
  ATP + alpha-D-Glucose 1-phosphate => ADP alpha-D-glucoside + Diphosphate; tissue endosperm; activated by Fructose 6-phosphate; cofactor Mg2+; rate law Hill Cooperativity; pH 7.7, 37 °C; S_half(Fructose 6-phosphate) 0.004 M, concentration(alpha-D-Glucose 1-phosphate) 0.0005 M, concentration(Mg2+) 0.01 M, concentration(Fructose 6-phosphate) 0 to 0.024 M, Hill coefficient(Fructose 6-phosphate) 1.3, concentration(ATP) 0.001 M
  ATP + alpha-D-Glucose 1-phosphate => ADP alpha-D-glucoside + Diphosphate; tissue endosperm; activated by Fructose 6-phosphate; inhibited by Phosphate; cofactor Mg2+; rate law Hill Cooperativity; pH 7.7, 37 °C; concentration(Fructose 6-phosphate) 0 to 0.024 M, concentration(alpha-D-Glucose 1-phosphate) 0.0005 M, concentration(Mg2+) 0.01 M, concentration(Phosphate) 0.002 M, Hill coefficient(Fructose 6-phosphate) 1.5, S_half(Fructose 6-phosphate) 0.0079 M, concentration(ATP) 0.001 M
  alpha-D-Glucose 1-phosphate + ATP => Diphosphate + ADP alpha-D-glucoside; tissue endosperm; activated by Fructose 6-phosphate; inhibited by Phosphate; cofactor Mg2+; rate law Hill Cooperativity; pH 7.7, 37 °C; concentration(Phosphate) 0.006 M, concentration(alpha-D-Glucose 1-phosphate) 0.0005 M, concentration(Mg2+) 0.01 M, concentration(Fructose 6-phosphate) 0 to 0.024 M, S_half(Fructose 6-phosphate) 0.017 M, concentration(ATP) 0.001 M, Hill coefficient(Fructose 6-phosphate) 1.6
  Diphosphate + ADP alpha-D-glucoside => alpha-D-Glucose 1-phosphate + ATP; tissue endosperm; cofactor Mg2+; rate law Michaelis-Menten; pH 7.9, 37 °C; Km(Diphosphate) 5e-05 M, concentration(Diphosphate) 0 to 0.002 M, concentration(Mg2+) 0.008 M, concentration(ADP alpha-D-glucoside) 0.0008 M
  ATP + alpha-D-Glucose 1-phosphate => Diphosphate + ADP alpha-D-glucoside; tissue endosperm; activated by Glycerate 3-phosphate; cofactor Mg2+; rate law Michaelis-Menten; pH 7.7, 37 °C; concentration(Glycerate 3-phosphate) 0.01 M, concentration(ATP) 0.001 M, concentration(Mg2+) 0.01 M, Km(alpha-D-Glucose 1-phosphate) 5e-05 M
  alpha-D-Glucose 1-phosphate + ATP => Diphosphate + ADP alpha-D-glucoside; tissue endosperm; inhibited by Phosphate; cofactor Mg2+
  alpha-D-Glucose 1-phosphate + ATP => ADP alpha-D-glucoside + Diphosphate; tissue endosperm; activated by Glycerate 3-phosphate; inhibited by Phosphate; cofactor Mg2+
  alpha-D-Glucose 1-phosphate + ATP => Diphosphate + ADP alpha-D-glucoside; tissue endosperm; inhibited by ADP; cofactor Mg2+
  alpha-D-Glucose 1-phosphate + ATP => ADP alpha-D-glucoside + Diphosphate; tissue endosperm; activated by Glycerate 3-phosphate; inhibited by ADP; cofactor Mg2+